Discoidin domain-containing receptor 2 (gene DDR2, UniProt Q16832, HMDBP01265, locus 1q23.3); also called CD167 antigen-like family member B, CD167b antigen, Discoidin domain receptor 2, Neurotrophic tyrosine kinase, receptor-related 3, Receptor protein-tyrosine kinase TKT, Tyrosine-protein kinase TYRO10

Organism: Homo sapiens
Type: enzyme
EC: 2.7.10.1
Location: Membrane; Single-pass type I membrane protein
General function: Involved in cell adhesion
Specific function: This tyrosine kinase receptor for fibrillar collagen mediates fibroblast migration and proliferation. Contributes to cutaneous wound healing
Domains: Pkinase_Tyr (PF07714), F5_F8_type_C (PF00754)

Associated metabolites
Adenosine triphosphate; ADP

Gene Ontology
Component: membrane; integral to plasma membrane; integral to membrane; intrinsic to membrane; membrane part; cell part
Function: purine nucleoside binding; catalytic activity; transmembrane receptor protein tyrosine kinase activity; protein tyrosine kinase activity; protein kinase activity; transferase activity; transferase activity, transferring phosphorus-containing groups; binding; kinase activity; nucleoside binding; adenyl nucleotide binding; adenyl ribonucleotide binding; atp binding; protein binding
Process: phosphate metabolic process; cellular metabolic process; cell adhesion; regulation of cell growth; regulation of growth; transmembrane receptor protein tyrosine kinase signaling pathway; enzyme linked receptor protein signaling pathway; peptidyl-tyrosine phosphorylation; phosphorus metabolic process; cellular process; biological regulation; protein amino acid phosphorylation; regulation of biological process; phosphorylation; cell surface receptor linked signaling pathway; signaling pathway; signaling; metabolic process

References
PMID 14702039, PMID 15489334, PMID 16710414, PMID 19369195, PMID 18083107, PMID 17344846, PMID 8247548, PMID 17703188, PMID 19110212